SCD (Homo sapiens): relations recorded in Recon X
The pairs below are inferred automatically from reactions and complexes. Any citations are for those, not for the pair itself.

SCD catalyses a step that follows the step catalysed by ABCD1 [PMID 14967823, 17039367, 18854420]; ACAA2 [PMID 7649996, 7775433, 7923814, 8076640, 9469587, 9568246 and 8 more]; ACAT1 [PMID 676035, 8076640, 9620315]; ACOT2 [PMID 8076640, 9153233, 9620315, 10092594, 10578051, 10817395 and 6 more]; ACOT6 [PMID 9153233, 10092594, 10578051, 14967823, 16103133, 16940157]; ACOT7 [PMID 8076640, 9153233, 9620315, 10092594, 10578051, 10817395 and 6 more]; ACSL1 [PMID 1531127, 8076640, 9620315, 9784915, 10479480, 10675551 and 2 more]; ACSL3 [PMID 1531127, 8076640, 9620315, 9784915, 10479480, 10675551 and 2 more]; ACSL4 [PMID 8076640, 9620315, 9784915, 10479480, 10675551, 11707336]; ACSL5 [PMID 1531127, 8076640, 9620315, 9784915, 10479480, 10675551 and 2 more]; ADH1A [PMID 8076640, 9620315]; ADH1B [PMID 8076640, 9620315]; ADH1C [PMID 8076640, 9620315]; ADH4 [PMID 8076640, 9620315]; ADH5 [PMID 8076640, 9620315]; ADH6 [PMID 8076640, 9620315]; ADH7 [PMID 8076640, 9620315]; ALAS1 [PMID 2263504, 8076640, 9620315]; ALAS2 [PMID 2263504, 8076640, 9620315]; AMT [PMID 8076640, 9620315, 15355973]; BAAT [PMID 9153233, 10092594, 10578051, 14967823, 16103133, 16940157]; BCKDHB [PMID 2699399, 8076640, 9620315, 9665099]; CPT2 [PMID 8076640, 9620315]; CRAT [PMID 3759988, 8076640, 9620315, 11257506]; CS [PMID 8076640, 9620315, 9933076, 16006620].
SCD catalyses a step that follows the step catalysed by DLD [PMID 1542694, 8076640, 9620315, 15355973]; DLST [PMID 1542694, 8076640, 9620315]; ECHS1 [PMID 8076640, 8188708, 9620315, 11580916]; ENPP1 [PMID 1121274, 1679347, 3194209, 6378901, 8076640, 8241273 and 1 more]; ENTPD1 [PMID 7592562, 8076640, 9620315, 11923312, 11994049, 13163064 and 1 more]; ENTPD3 [PMID 7592562, 8076640, 9620315, 11923312, 11994049, 13163064 and 1 more]; ENTPD8 [PMID 7592562, 8076640, 9620315, 11923312, 11994049, 13163064 and 1 more]; FASN [PMID 2669958, 11756679, 14967823, 15507492]; GCAT [PMID 2263504, 8076640, 9620315, 10712613]; GCSH [PMID 8076640, 9620315, 15355973]; GLDC [PMID 8076640, 9620315, 15355973]; GLYAT [PMID 657530, 3707752, 8076640, 9620315, 10079066, 10903396 and 1 more]; HADHB [PMID 7649996, 7775433, 7923814, 8076640, 9469587, 9568246 and 8 more]; HMGCS2 [PMID 7893153, 8076640, 9620315]; MCAT [PMID 8076640, 9620315, 12882974]; MCCC1 [PMID 7059658, 8076640, 9620315]; MCCC2 [PMID 7059658, 8076640, 9620315]; MMUT [PMID 8076640, 8990001, 9620315]; NAGS [PMID 7126172, 8076640, 8898873, 9620315, 12459178, 12594532]; OGDH [PMID 1542694, 8076640, 9620315]; OXCT1 [PMID 8076640, 9620315, 10964512, 11756565]; OXCT2 [PMID 8076640, 9620315, 10964512, 11756565]; PANK1 [PMID 1121274, 1679347, 3194209, 6378901, 8076640, 8241273 and 1 more]; PANK2 [PMID 1121274, 1679347, 3194209, 6378901, 8076640, 8241273 and 1 more]; PANK3 [PMID 1121274, 1679347, 3194209, 6378901, 8076640, 8241273 and 1 more].
SCD catalyses a step that follows the step catalysed by PANK4 [PMID 1121274, 1679347, 3194209, 6378901, 8076640, 8241273 and 1 more]; PDHX [PMID 1542694, 8076640, 9620315]; RRM1 [PMID 14967823, 15907797, 17530838, 18286258]; RRM2 [PMID 14967823, 15907797, 17530838, 18286258]; RRM2B [PMID 14967823, 15907797, 17530838, 18286258]; SCP2 [PMID 8076640, 9620315, 10706581]; SDS [PMID 34392, 6151837, 7696329, 8076640, 9620315, 11322891 and 2 more]; SLC25A16 [PMID 8076640, 9620315, 14598172]; SLC27A4 [PMID 9, 2009, 10518211, 12856180, 14967823, 20086080]; SLC27A5 [PMID 8076640, 9620315, 10676873]; SPR [PMID 1735445, 1988962, 2355017, 6361812, 7892212, 8076640 and 1 more]; SUCLA2 [PMID 8076640, 9620315, 9765291, 13783048]; SUCLG1 [PMID 8076640, 9620315, 9765291, 13783048]; SUCLG2 [PMID 8076640, 9620315, 9765291, 13783048]; TUBA8 [PMID 8076640, 8188708, 9620315, 11580916].
SCD catalyses a step that precedes the step catalysed by ACAA2 [PMID 7649996, 7775433, 7923814, 8076640, 9469587, 9568246 and 10 more]; ACADM [PMID 2565344, 3035565, 8076640, 9620315, 9819701, 20195903 and 1 more]; ACADS [PMID 2565344, 3035565, 8076640, 9620315, 20195903, 20490924]; ACADVL [PMID 8076640, 9620315, 20195903, 20490924]; ACAT1 [PMID 676035, 8076640, 9620315]; ACOT2 [PMID 8076640, 9153233, 9620315, 10092594, 10578051, 10817395 and 6 more]; ACOT7 [PMID 8076640, 9153233, 9620315, 10092594, 10578051, 10817395 and 6 more]; ACSL1 [PMID 8076640, 9620315, 9784915, 10479480, 10675551, 11707336 and 2 more]; ACSL3 [PMID 8076640, 9620315, 9784915, 10479480, 10675551, 11707336]; ACSL4 [PMID 8076640, 9620315, 9784915, 10479480, 10675551, 11707336]; ACSL5 [PMID 8076640, 9620315, 9784915, 10479480, 10675551, 11707336]; ACSM1 [PMID 3297476, 8076640, 9620315, 11470804]; ACSS1 [PMID 4326157, 8076640, 9620315, 11150295]; ADH1A [PMID 8076640, 9620315]; ADH1B [PMID 8076640, 9620315]; ADH1C [PMID 8076640, 9620315]; ADH4 [PMID 8076640, 9620315]; ADH5 [PMID 8076640, 9620315]; ADH6 [PMID 8076640, 9620315]; ADH7 [PMID 8076640, 9620315]; ALAS1 [PMID 2263504, 8076640, 9620315]; ALAS2 [PMID 2263504, 8076640, 9620315]; ALDH6A1 [PMID 1527093, 6418146, 8076640, 9620315, 10947204]; AMT [PMID 8076640, 9620315, 15355973]; BCKDHA [PMID 1429740, 2914958, 8076640, 9620315].
SCD catalyses a step that precedes the step catalysed by BCKDHB [PMID 1429740, 2699399, 2914958, 8076640, 9620315, 9665099]; CPT1A [PMID 1988962, 14967823]; CPT1B [PMID 1988962, 14967823]; CPT1C [PMID 1988962, 14967823]; CPT2 [PMID 1528846, 1988962, 8076640, 9620315, 11274214, 14967823]; CRAT [PMID 3759988, 8076640, 9620315, 11257506]; DBT [PMID 1429740, 2914958, 8076640, 9620315]; DLD [PMID 1429740, 1542694, 2914958, 8076640, 9620315, 12372595 and 2 more]; DLST [PMID 1542694, 8076640, 9620315]; ECHS1 [PMID 8076640, 9620315, 20195903, 20490924]; ENPP1 [PMID 1121274, 1679347, 3194209, 6378901, 8076640, 8241273 and 1 more]; ENTPD1 [PMID 7592562, 8076640, 9620315]; ENTPD3 [PMID 7592562, 8076640, 9620315]; ENTPD8 [PMID 7592562, 8076640, 9620315]; FADS2 [PMID 14967823]; GCAT [PMID 2263504, 8076640, 9620315, 10712613]; GCSH [PMID 8076640, 9620315, 15355973]; GLDC [PMID 8076640, 9620315, 15355973]; GLYAT [PMID 657530, 3707752, 8076640, 9620315, 10079066, 10903396 and 1 more]; GMPS [PMID 4073493, 8076640, 9620315]; HADH [PMID 8076640, 9620315, 20195903, 20490924]; HADHB [PMID 7649996, 7775433, 7923814, 8076640, 9469587, 9568246 and 10 more]; MCAT [PMID 8076640, 9620315, 12882974]; MCCC1 [PMID 7059658, 8076640, 9620315]; MCCC2 [PMID 7059658, 8076640, 9620315].
SCD catalyses a step that precedes the step catalysed by MMUT [PMID 8076640, 8990001, 9620315]; NAGS [PMID 7126172, 8076640, 8898873, 9620315, 12459178, 12594532]; OGDH [PMID 1542694, 8076640, 9620315]; OXCT1 [PMID 8076640, 9620315, 10964512, 11756565]; OXCT2 [PMID 8076640, 9620315, 10964512, 11756565]; PANK1 [PMID 1121274, 1679347, 3194209, 6378901, 8076640, 8241273 and 1 more]; PANK2 [PMID 1121274, 1679347, 3194209, 6378901, 8076640, 8241273 and 1 more]; PANK3 [PMID 1121274, 1679347, 3194209, 6378901, 8076640, 8241273 and 1 more]; PANK4 [PMID 1121274, 1679347, 3194209, 6378901, 8076640, 8241273 and 1 more]; PDHA1 [PMID 8076640, 9620315, 12372595, 16436377]; PDHA2 [PMID 8076640, 9620315, 12372595, 16436377]; PDHB [PMID 8076640, 9620315, 12372595, 16436377]; PDHX [PMID 1542694, 8076640, 9620315, 12372595, 16436377]; RRM1 [PMID 14967823, 15907797, 17530838, 18286258]; RRM2 [PMID 14967823, 15907797, 17530838, 18286258]; RRM2B [PMID 14967823, 15907797, 17530838, 18286258]; SCP2 [PMID 8076640, 9620315, 10706581]; SLC25A16 [PMID 8076640, 9620315, 14598172]; SLC27A5 [PMID 8076640, 9620315, 10676873]; SPR [PMID 1735445, 1988962, 2355017, 6361812, 7892212, 8076640 and 1 more]; SUCLA2 [PMID 8076640, 9620315, 9765291, 13783048]; SUCLG1 [PMID 8076640, 9620315, 9765291, 13783048]; SUCLG2 [PMID 8076640, 9620315, 9765291, 13783048].
SCD controls consumption of S(8)-succinyldihydrolipoamide [PMID 8076640, 9620315]; coenzyme A(4-) [PMID 8076640, 9620315]; dihydrolipoamide [PMID 8076640, 9620315]; palmitoyl-CoA(4-) [PMID 14967823]; stearoyl-CoA(4-) [PMID 7909540, 10229681, 14967823, 15610069, 15907797]; succinyl-CoA(5-) [PMID 8076640, 9620315].
SCD controls production of S(8)-succinyldihydrolipoamide [PMID 8076640, 9620315]; coenzyme A(4-) [PMID 8076640, 9620315]; dihydrolipoamide [PMID 8076640, 9620315]; succinyl-CoA(5-) [PMID 8076640, 9620315]; trans-2-octadecenoyl-CoA [PMID 14967823].